MNXR103480: Steryl-Sulfatase

Reaction: (2R)-2-amino-3-{4-[3-iodo-4-(sulfooxy)phenoxy]phenyl}propanoic acid + H2O = 2 H(+) + sulfate + 3'-monoiodo-L-thyronine
Mass and charge balanced.

The same reaction in each source database:
- BiGG RE0918C (Steryl-Sulfatase): H+ + Sulfate + 3'-monoiodo-L-thyronine = H2O H2O + 3'-monoiodo-L-thyronine 4'-O-sulfate
- VMH RE0918C: Water + 3-monoiodo-L-thyronine 4-O-sulfate => h + sulfate + 3-monoiodo-L-thyronine
- VMH RE0918G: Water + 3-monoiodo-L-thyronine 4-O-sulfate => h + sulfate + 3-monoiodo-L-thyronine
- VMH RE0918R: Water + 3-monoiodo-L-thyronine 4-O-sulfate => h + sulfate + 3-monoiodo-L-thyronine
